# Pyruvate kinase deficiency
KEGG disease H01096
Category: Inherited metabolic disorder

Pyruvate kinase (PK) deficiency is inherited metabolic disorder caused by mutations in PKLR that encodes both L-PK (expressed in liver, renal cortex, and small intestine) and R-PK (restricted to erythrocytes). The symptoms include jaundice, enlargement of the spleen, and hemolysis, leading to anemia. One hundred fifty-eight mutations associated with non-spherocytic haemolytic anaemia and eight polymorphic sites have been so far reported in the PKLR gene.

Genes
- PKLR (pyruvate kinase L/R)

Pathways
- Glycolysis / Gluconeogenesis (hsa00010)
- Purine metabolism (hsa00230)
- Pyruvate metabolism (hsa00620)

Networks
- Citrate cycle and pyruvate metabolism (nt06031)

Drugs
- Mitapivat sulfate

Parent group
- Congenital nonspherocytic hemolytic anemia

Subgroups
- Red cell pyruvate kinase (PK) deficiency

Classification
- Human diseases in ICD-11 classification > 05 Endocrine, nutritional or metabolic diseases > Metabolic disorders > Inborn errors of metabolism > 5C53  Inborn errors of energy metabolism
- Pathway-based classification of diseases > Carbohydrate metabolism > nt06031  Citrate cycle and pyruvate metabolism

Cross-references
- ICD-11: 5C53.00
- MeSH: C564858
- OMIM: 266200

References
- Zanella A et al. Pyruvate kinase deficiency. Haematologica 92:721-3 (2007) doi:10.3324/haematol.11469
- Zanella A et al. Red cell pyruvate kinase deficiency: molecular and clinical aspects. Br J Haematol 130:11-25 (2005) doi:10.1111/j.1365-2141.2005.05527.x
